A mathematical model

Component environment
  values: lambda = 1, dlambdadt = 0 per ms
Component membrane
  values: V = -84.1638 mV, R = 8314.5 gas constant units, T = 310 kelvin, F = 96845 faradays constant units, Cm = 0.01 uF per mm2, stim_start = 100 ms, stim_end = 9000 ms, stim_period = 750 ms, stim_duration = 1 ms, stim_amplitude = -100 uA per mm2
  d(V)/dtime = (i_Na + i_Ca_L_Ca + i_Ca_L_K + i_K + i_NaCa + i_K1 + i_Kp + i_p_Ca + i_Na_b + i_Ca_b + i_NaK + i_ns_Ca + I_stim) / Cm
  I_stim = {stim_amplitude if time >= stim_start and time <= stim_end and time - stim_start - floor((time - stim_start) / stim_period) * stim_period <= stim_duration; otherwise 0}
Component fast_sodium_current
  values: g_Na = 0.128 mS per mm2
  i_Na = g_Na * m^3 * h * j * (V - E_Na)
  E_Na = R * T / F * ln(Nao / Nai)
Component fast_sodium_current_m_gate
  values: m = 0.0328302
  alpha_m = 0.32 * (V + 47.13) / (1 - exp((-0.1) * (V + 47.13)))
  beta_m = 0.08 * exp((-V) / 11)
  d(m)/dtime = alpha_m * (1 - m) - beta_m * m
Component fast_sodium_current_h_gate
  values: h = 0.988354
  alpha_h = {0.135 * exp((80 + V) / (-6.8)) if V < -40; otherwise 0}
  beta_h = {3.56 * exp(0.079 * V) + 310000 * exp(0.35 * V) if V < -40; otherwise 1 / (0.13 * (1 + exp((V + 10.66) / (-11.1))))}
  d(h)/dtime = alpha_h * (1 - h) - beta_h * h
Component fast_sodium_current_j_gate
  values: j = 0.99254
  alpha_j = {((-127140) * exp(0.2444 * V) - 3.474e-05 * exp((-0.04391) * V)) * (V + 37.78) / (1 + exp(0.311 * (V + 79.23))) if V < -40; otherwise 0}
  beta_j = {0.1212 * exp((-0.01052) * V) / (1 + exp((-0.1378) * (V + 40.14))) if V < -40; otherwise 0.3 * exp((-2.535e-07) * V) / (1 + exp((-0.1) * (V + 32)))}
  d(j)/dtime = alpha_j * (1 - j) - beta_j * j
Component L_type_Ca_channel
  values: P_Ca = 3.375e-05 mm per ms, P_K = 1e-09 mm per ms, i_Ca_L_Ca_half = -0.00458 uA per mm2, O = 9.84546e-21, O_Ca = 0, a = 2, b = 2, g = 2 per ms, f = 0.3 per ms, g_ = 0 per ms, f_ = 0 per ms, omega = 0.01 per ms, C0 = 0.997208, C1 = 6.38897e-05, C2 = 1.535e-09, C3 = 1.63909e-14, C4 = 6.56337e-20, C_Ca0 = 0.00272826, C_Ca1 = 6.99215e-07, C_Ca2 = 6.71989e-11, C_Ca3 = 2.87031e-15, C_Ca4 = 4.59752e-20
  i_Ca_L_Ca = i_Ca_L_Ca_max * y * (O + O_Ca)
  i_Ca_L_K = p_k * y * (O + O_Ca) * V * F^2 / (R * T) * (Ki * exp(V * F / (R * T)) - Ko) / (exp(V * F / (R * T)) - 1)
  p_k = P_K / (1 + i_Ca_L_Ca_max / i_Ca_L_Ca_half)
  i_Ca_L_Ca_max = P_Ca * 4 * V * F^2 / (R * T) * (0.001 * exp(2 * V * F / (R * T)) - 0.341 * Cao) / (exp(2 * V * F / (R * T)) - 1)
  alpha = 0.4 * exp((V + 12) / 10)
  beta = 0.05 * exp((V + 12) / (-13))
  alpha_a = alpha * a
  beta_b = beta / b
  gamma = 0.1875 * Ca_SS / 1
  d(C0)/dtime = beta * C1 + omega * C_Ca0 - (4 * alpha + gamma) * C0
  d(C1)/dtime = 4 * alpha * C0 + 2 * beta * C2 + omega / b * C_Ca1 - (beta + 3 * alpha + gamma * a) * C1
  d(C2)/dtime = 3 * alpha * C1 + 3 * beta * C3 + omega / b^2 * C_Ca2 - (beta * 2 + 2 * alpha + gamma * a^2) * C2
  d(C3)/dtime = 2 * alpha * C2 + 4 * beta * C4 + omega / b^3 * C_Ca3 - (beta * 3 + alpha + gamma * a^3) * C3
  d(C4)/dtime = alpha * C3 + g * O + omega / b^4 * C_Ca4 - (beta * 4 + f + gamma * a^4) * C4
  d(O)/dtime = f * C4 - g * O
  d(C_Ca0)/dtime = beta_b * C_Ca1 + gamma * C0 - (4 * alpha_a + omega) * C_Ca0
  d(C_Ca1)/dtime = 4 * alpha_a * C_Ca0 + 2 * beta_b * C_Ca2 + gamma * a * C1 - (beta_b + 3 * alpha_a + omega / b) * C_Ca1
  d(C_Ca2)/dtime = 3 * alpha_a * C_Ca1 + 3 * beta_b * C_Ca3 + gamma * a^2 * C2 - (beta_b * 2 + 2 * alpha_a + omega / b^2) * C_Ca2
  d(C_Ca3)/dtime = 2 * alpha_a * C_Ca2 + 4 * beta_b * C_Ca4 + gamma * a^3 * C3 - (beta_b * 3 + alpha_a + omega / b^3) * C_Ca3
  d(C_Ca4)/dtime = alpha_a * C_Ca3 + g_ * O_Ca + gamma * a^4 * C4 - (beta_b * 4 + f_ + omega / b^4) * C_Ca4
  d(O_Ca)/dtime = f_ * C_Ca4 - g_ * O_Ca
Component L_type_Ca_channel_y_gate
  values: y = 0.998983
  d(y)/dtime = (y_infinity - y) / tau_y
  y_infinity = 1 / (1 + exp((V + 55) / 7.5)) + 0.1 / (1 + exp((-V + 21) / 6))
  tau_y = 20 + 600 / (1 + exp((V + 30) / 9.5))
Component time_dependent_potassium_current
  values: g_K_max = 0.001128 mS per mm2, P_NaK = 0.01833
  g_K = g_K_max * sqrt(Ko / 5.4)
  E_K = R * T / F * ln((Ko + P_NaK * Nao) / (Ki + P_NaK * Nai))
  i_K = g_K * Xi * X^2 * (V - E_K)
Component time_dependent_potassium_current_X_gate
  values: X = 0.000928836
  alpha_X = 7.19e-05 * (V + 30) / (1 - exp((-0.148) * (V + 30)))
  beta_X = 0.000131 * (V + 30) / (-1 + exp(0.0687 * (V + 30)))
  d(X)/dtime = alpha_X * (1 - X) - beta_X * X
Component time_dependent_potassium_current_Xi_gate
  Xi = 1 / (1 + exp((V - 56.26) / 32.1))
Component time_independent_potassium_current
  values: g_K1_max = 0.0075 mS per mm2
  g_K1 = g_K1_max * sqrt(Ko / 5.4)
  E_K1 = R * T / F * ln(Ko / Ki)
  i_K1 = g_K1 * K1_infinity * (V - E_K1)
Component time_independent_potassium_current_K1_gate
  alpha_K1 = 1.02 / (1 + exp(0.2385 * (V - E_K1 - 59.215)))
  beta_K1 = 0.49124 * (exp(0.08032 * (V + 5.476 - E_K1)) + exp(0.06175 * (V - (E_K1 + 594.31)))) / (1 + exp((-0.5143) * (V - E_K1 + 4.753)))
  K1_infinity = alpha_K1 / (alpha_K1 + beta_K1)
Component plateau_potassium_current
  values: g_Kp = 8.28e-05 mS per mm2
  E_Kp = E_K1
  Kp = 1 / (1 + exp((7.488 - V) / 5.98))
  i_Kp = g_Kp * Kp * (V - E_Kp)
Component Na_Ca_exchanger
  values: k_NaCa = 50 uA per mm2, K_mNa = 87.5 mM, K_mCa = 1.38 mM, k_sat = 0.1, eta = 0.35
  i_NaCa = k_NaCa * 1 / (K_mNa^3 + Nao^3) * 1 / (K_mCa + Cao) * 1 / (1 + k_sat * exp((eta - 1) * V * F / (R * T))) * (exp(eta * V * F / (R * T)) * Nai^3 * Cao - exp((eta - 1) * V * F / (R * T)) * Nao^3 * Cai)
Component sarcolemmal_calcium_pump
  values: K_mpCa = 0.0005 mM, I_pCa = 0.0115 uA per mm2
  i_p_Ca = I_pCa * Cai / (K_mpCa + Cai)
Component sodium_background_current
  values: g_Nab = 1.41e-05 mS per mm2
  E_NaN = E_Na
  i_Na_b = g_Nab * (V - E_NaN)
Component calcium_background_current
  values: g_Cab = 6.032e-05 mS per mm2
  E_CaN = R * T / (2 * F) * ln(Cao / Cai)
  i_Ca_b = g_Cab * (V - E_CaN)
Component sodium_potassium_pump
  values: I_NaK = 0.013 uA per mm2, K_mNai = 10 mM, K_mKo = 1.5 mM
  f_NaK = 1 / (1 + 0.1245 * exp((-0.1) * V * F / (R * T)) + 0.0365 * sigma * exp((-V) * F / (R * T)))
  sigma = 1 / 7 * (exp(Nao / 67.3) - 1)
  i_NaK = I_NaK * f_NaK * 1 / (1 + (K_mNai / Nai)^1.5) * Ko / (Ko + K_mKo)
Component non_specific_calcium_activated_current
  values: K_m_ns_Ca = 0.0012 mM, P_ns_Ca = 1.75e-09 mm per ms
  EnsCa = R * T / F * ln((Ko + Nao) / (Ki + Nai))
  VnsCa = V - EnsCa
  i_ns_Na = I_ns_Na * 1 / (1 + (K_m_ns_Ca / Cai)^3)
  i_ns_K = I_ns_K * 1 / (1 + (K_m_ns_Ca / Cai)^3)
  i_ns_Ca = i_ns_Na + i_ns_K
  I_ns_Na = P_ns_Ca * 1^2 * VnsCa * F^2 / (R * T) * (0.75 * Nai * exp(VnsCa * F / (R * T)) - 0.75 * Nao) / (exp(VnsCa * F / (R * T)) - 1)
  I_ns_K = P_ns_Ca * 1^2 * VnsCa * F^2 / (R * T) * (0.75 * Ki * exp(VnsCa * F / (R * T)) - 0.75 * Ko) / (exp(VnsCa * F / (R * T)) - 1)
Component calcium_subsystem
  values: Cai = 9.94893e-11 mM, Ca_SS = 0.000136058 mM, Am = 546.69 per mm, V_myo = 0.92, P_O1 = 0.00119168, P_O2 = 6.30613e-09, P_C1 = 0.762527, P_C2 = 0.236283, v1 = 1.8 per ms, v2 = 5.8e-05 per ms, v3 = 0.0018 mM per ms, nCa = 4, mCa = 3, k_a_plus = 1.215e+10 per mM4 per ms, k_a_minus = 0.1425 per ms, k_b_plus = 4.05e+07 per mM3 per ms, k_b_minus = 1.93 per ms, k_c_plus = 0.018 per ms, k_c_minus = 0.0008 per ms, k_htrpn_plus = 20 per mM per ms, k_htrpn_minus = 6.6e-05 per ms, k_ltrpn_plus = 40 per mM per ms, k_ltrpn_minus = 0.04 per ms, tau_tr = 34.48 ms, Ca_JSR = 1.17504 mM, Ca_NSR = 1.24389 mM, K_mup = 0.0005 mM, K_mCMDN = 0.00238 mM, K_mCSQN = 0.8 mM, tau_xfer = 3.125 ms, HTRPN_tot = 0.14 mM, LTRPN_tot = 0.07 mM, HTRPNCa = 0.13598 mM, LTRPNCa = 0.00635 mM, CSQN_tot = 15 mM, CMDN_tot = 0.05 mM
  V_SS = 5.828e-05 * V_myo
  V_NSR = 0.081 * V_myo
  V_JSR = 0.00464 * V_myo
  J_rel = v1 * RyR_open * (Ca_JSR - Ca_SS)
  RyR_open = P_O1 + P_O2
  d(P_C1)/dtime = (-k_a_plus) * Ca_SS^nCa * P_C1 + k_a_minus * P_O1
  d(P_O1)/dtime = k_a_plus * Ca_SS^nCa * P_C1 - (k_a_minus * P_O1 + k_b_plus * Ca_SS^mCa * P_O1 + k_c_plus * P_O1) + k_b_minus * P_O2 + k_c_minus * P_C2
  d(P_O2)/dtime = k_b_plus * Ca_SS^mCa * P_O1 - k_b_minus * P_O2
  d(P_C2)/dtime = k_c_plus * P_O1 - k_c_minus * P_C2
  J_leak = v2 * (Ca_NSR - Cai)
  J_up = v3 * Cai^2 / (K_mup^2 + Cai^2)
  J_tr = (Ca_NSR - Ca_JSR) / tau_tr
  J_xfer = (Ca_SS - Cai) / tau_xfer
  J_htrpn = k_htrpn_plus * Cai * (HTRPN_tot - HTRPNCa) - k_htrpn_minus * HTRPNCa
  J_ltrpn = k_ltrpn_plus * Cai * (LTRPN_tot - LTRPNCa) - k_ltrpn_minus * LTRPNCa
  J_trpn = J_htrpn + J_ltrpn
  d(HTRPNCa)/dtime = J_htrpn
  d(LTRPNCa)/dtime = J_ltrpn
  Bi = 1 / (1 + CMDN_tot * K_mCMDN / (K_mCMDN + Cai)^2)
  B_SS = 1 / (1 + CMDN_tot * K_mCMDN / (K_mCMDN + Ca_SS)^2)
  B_JSR = 1 / (1 + CSQN_tot * K_mCSQN / (K_mCSQN + Ca_JSR)^2)
  d(Cai)/dtime = Bi * (J_leak + J_xfer - (J_up + J_trpn + (i_Ca_b - 2 * i_NaCa + i_p_Ca) * Am / (2 * V_myo * F)))
  d(Ca_SS)/dtime = B_SS * (J_rel * V_JSR / V_SS - J_xfer * V_myo / V_SS - i_Ca_L_Ca * Am / (2 * V_SS * F))
  d(Ca_JSR)/dtime = B_JSR * (J_tr - J_rel)
  d(Ca_NSR)/dtime = (J_up - J_leak) * V_myo / V_NSR - J_tr * V_JSR / V_NSR
Component ionic_concentrations
  values: Nai = 10.2042 mM, Nao = 140 mM, Ki = 143.727 mM, Ko = 5.4 mM, Cao = 1.8 mM
  d(Nai)/dtime = (-(i_Na + i_Na_b + i_ns_Na + i_NaCa * 3 + i_NaK * 3)) * Am / (V_myo * F)
  d(Ki)/dtime = (-(i_Ca_L_K + i_K + i_K1 + i_Kp + i_ns_K + (-i_NaK) * 2)) * Am / (V_myo * F)
  d(Ko)/dtime = (i_Ca_L_K + i_K + i_K1 + i_Kp + i_ns_K + (-i_NaK) * 2) * Am / (V_myo * F)
Component Myofilaments
  values: Tref = 56.2 N per mm2, beta0 = 4.9, a = 0.35, Q1 = 0, Q2 = 0, Q3 = 0, A1 = -29, A2 = 138, A3 = 129, alpha1 = 0.03, alpha2 = 0.13, alpha3 = 0.625, Ca50ref = 0.00105 mM, zp = 0.85, beta1 = -4, alpha0 = 0.008 per ms, alphar1 = 0.002 per ms, alphar2 = 0.00175 per ms, nRel = 3, Kz = 0.15, nHill = 3, kon = 100 per mM per ms, koff = 0.2 per ms, gamma_trpn = 2, TRPN_tot = 0.07 mM, z = 0, Cab = 0 mM
  d(Cab)/dtime = kon * Cai * (TRPN_tot - Cab) - koff * (1 - Tension / (gamma_trpn * Tref)) * Cab
  K_2 = 1 * alphar2 * zp^nRel / (zp^nRel + Kz^nRel) * (1 - nRel * Kz^nRel / (zp^nRel + Kz^nRel))
  K_1 = 1 * alphar2 * zp^(nRel - 1) * nRel * Kz^nRel / (zp^nRel + Kz^nRel)^2
  z_max = alpha0 * 1 / (CaTRPN50 / TRPN_tot)^nHill - K_2 * 1 / (alphar1 + K_1 * 1 + alpha0 / (CaTRPN50 / TRPN_tot)^nHill)
  Ca50 = Ca50ref * (1 + beta1 * (lambda - 1))
  CaTRPN50 = Ca50 * TRPN_tot / (Ca50 + koff / kon * (1 - (1 + beta0 * (lambda - 1)) * 0.5 / gamma_trpn))
  d(z)/dtime = alpha0 * (Cab / CaTRPN50)^nHill * (1 - z) + (-z) * alphar1 + (-alphar2) * z^nRel / (z^nRel + Kz^nRel)
  T0max = Tref * (1 + beta0 * (lambda - 1))
  T0 = T0max * z / z_max
  Tension = {T0 * (a * Q + 1) / (1 - Q) if Q < 0; otherwise T0 * (1 - (a + 2) * Q) / (1 + Q)}
  d(Q1)/dtime = A1 * dlambdadt - 1 * alpha1 * Q1
  d(Q2)/dtime = A2 * dlambdadt - 1 * alpha2 * Q2
  d(Q3)/dtime = A3 * dlambdadt - 1 * alpha3 * Q3
  Q = Q1 + Q2 + Q3

This is Jafri-Rice-Winslow Ventricular Model 1998 (CellML model, repository ModelEngineering/ExplorerSB).

Publication: PMID 9512016

This model is known to run in both PCEnv and COR, and has been curated by Penny Noble of Oxford University. This variant also contains an embedded CellML description of Niederer, Hunter and Smith's quantitative model of cardiac myocyte regulation. The reference for this paper is given below.
ABSTRACT: We construct a detailed mathematical model for Ca2+ regulation in the ventricular myocyte that includes novel descriptions of subcellular mechanisms based on recent experimental findings: 1) the Keizer-Levine model for the ryanodine receptor (RyR), which displays adaptation at elevated Ca2+; 2) a model for the L-type Ca2+ channel that inactivates by mode switching; and 3) a restricted subspace into which the RyRs and L-type Ca2+ channels empty and interact via Ca2+. We add membrane currents from the Luo-Rudy Phase II ventricular cell model to our description of Ca2+ handling to formulate a new model for ventricular action potentials and Ca2+ regulation. The model can simulate Ca2+ transients during an action potential similar to those seen experimentally. The subspace [Ca2+] rises more rapidly and reaches a higher level (10-30 microM) than the bulk myoplasmic Ca2+ (peak [Ca2+]i approximately 1 microM). Termination of sarcoplasmic reticulum (SR) Ca2+ release is predominately due to emptying of the SR, but is influenced by RyR adaptation. Because force generation is roughly proportional to peak myoplasmic Ca2+, we use [Ca2+]i in the model to explore the effects of pacing rate on force generation. The model reproduces transitions seen in force generation due to changes in pacing that cannot be simulated by previous models. Simulation of such complex phenomena requires an interplay of both RyR adaptation and the degree of SR Ca2+ loading. This model, therefore, shows improved behavior over existing models that lack detailed descriptions of subcellular Ca2+ regulatory mechanisms.
The original paper reference is cited below:
Cardiac Calcium Dynamics: The Roles of Ryanodine Receptor Adaptation and Sarcoplasmic Reticulum Load, M. Saleet Jafri, J. Jeremy Rice and Raimond L. Winslow, 1998, Biophysical Journal, 74, 1149-1168. PubMed ID: 9512016
The reference for the embedded Niederer Hunter Smith model of cardiac myocyte relaxation is: "A Quantitative Analysis of Cardiac Myocyte Relaxation: A Simulation Study" Niederer, S.A., Hunter, P.J., Smith, N.P, Biophysical Journal, Volume 90, March 2006, pp. 1697-1722.